Organism: Homo sapiens

Regulation collected from pathway and interaction resources:
1. Binding partners, no direction known: KRT31 [HuRI, IntAct; PMID 25416956, 32296183]; PSMG1 [BioGRID, HINT, HuRI, IntAct; PMID 26109405, 16251969, 33961781, 35271311, 35914814, 38600324, 32296183]

Intercellular roles and location: intracellular

Target: PSMG2
Identifier: Q969U7
Protein name: Proteasome assembly chaperone 2